Reaction: N-acetyl-D-glucosamine + Heparan sulfate, degradation product 21 = Heparan sulfate, degradation product 20 + H2O
Not balanced or not checked.
Compounds:
- N-acetyl-D-glucosamine (MNXM1105935; chebi:506227), C8H15NO6, charge 0, SMILES CC(=O)N[C@H]1C(O)O[C@H](CO)[C@@H](O)[C@@H]1O
- Heparan sulfate, degradation product 21 (MNXM11766; biggM:hs_deg21)
- Heparan sulfate, degradation product 20 (MNXM11765; biggM:hs_deg20)
- H2O (WATER; mnx:WATER), H2O, charge 0, SMILES [H]O[H]

The same reaction in each source database:
- BiGG: N-Acetyl-D-glucosamine + Heparan sulfate, degradation product 21 = H2O H2O + Heparan sulfate, degradation product 20

Names: Alpha-N-acetylglucosaminidase, lysosomal

Source identifiers: BiGG GLCNACASE4ly
MetaNetX MNXR100192
